Regulon: GEMM_RNA_motif regulon
Species: Shewanella sp ANA-3
Database: RegPrecise 3
Biological process: Second messenger response
Effector: Cyclic diguanylate
Regulator family: RF01051
Regulog: GEMM_RNA_motif - Shewanellaceae
Regulator type: RNA regulatory element
Size: 1 genes in 1 operons
Method: comparative genomics reconstruction; positions are relative to the first gene's start codon

Regulated operons:
Operon Shewana3_2984
  Element: TTAGTGTAAAAGGCA... at -198 (score 78.7)
  Shewana3_2984: Chitinase (EC 3.2.1.14)
